MNXR120828: reaction in the MetaNetX namespace

Reaction: diphosphate (MNXM11) + a mycolipanoyl-CoA (MNXM164473) + AMP (MNXM728294) = a mycolipanoate (MNXM164471) + ATP (MNXM3) + CoA (MNXM727276)
Not balanced or not checked.
Compounds:
- diphosphate (MNXM11; chebi:33019), HO7P2, charge -3, SMILES [H]OP(=O)([O-])OP(=O)([O-])[O-]
- a mycolipanoyl-CoA (MNXM164473; metacycM:Mycolipanoyl-CoA), C47H81N7O17P3S*, charge -4, SMILES [*]CCCCCCCCCCCCCCCCC[C@H](C)C[C@H](C)C[C@H](C)C(=O)SCCNC(=O)CCNC(=O)[C@H](O)C(C)(C)COP(=O)([O-])OP(=O)([O-])OC[C@H]1O[C@@H](N2C=NC3=C2N=CN=C3N)[C@H](O)[C@@H]1OP(=O)([O-])[O-]
- AMP (MNXM728294; chebi:456215), C10H12N5O7P, charge -2, SMILES NC1=NC=NC2=C1N=CN2[C@@H]1O[C@H](COP(=O)([O-])[O-])[C@@H](O)[C@H]1O
- a mycolipanoate (MNXM164471; metacycM:Mycolipanoic-Acids), C26H50O2*, charge -1, SMILES [*]CCCCCCCCCCCCCCCCC[C@H](C)C[C@H](C)C[C@H](C)C(=O)[O-]
- ATP (MNXM3; chebi:30616), C10H12N5O13P3, charge -4, SMILES NC1=NC=NC2=C1N=CN2[C@@H]1O[C@H](COP(=O)([O-])OP(=O)([O-])OP(=O)([O-])[O-])[C@@H](O)[C@H]1O
- CoA (MNXM727276; chebi:57287), C21H32N7O16P3S, charge -4, SMILES CC(C)(COP(=O)([O-])OP(=O)([O-])OC[C@H]1O[C@@H](N2C=NC3=C2N=CN=C3N)[C@H](O)[C@@H]1OP(=O)([O-])[O-])[C@@H](O)C(=O)NCCC(=O)NCCS
EC numbers: 6.2.1.M2

The same reaction in each source database:
- MetaCyc RXN-17313: a mycolipanoate + coenzyme A + ATP => a mycolipanoyl-CoA + AMP + diphosphate
- ModelSEED rxn44145: ATP + CoA + Mycolipanoic-Acids = PPi + AMP + H+ + Mycolipanoyl-CoA
